A glycan

## Properties
Mass: 1114
Composition: (Gal)3 (GalNAc)1 (GlcNAc)2

Name of this glycan: (Gal)3 (GalNAc)1 (GlcNAc)2
KEGG glycan G01459
